The construction of ZSCNPs and how to suppress the effect of IKB kinase for inhibiting the activation process of NFKB signaling pathway, and preventing osteoclast formation and particle-induced osteolysis
Targeted Delivery of Curcumin to Polyethylene-Induced Osteolysis by Magnetically Guided Zoledronate-Anchored Poly Lactic-Co-Glycolic Acid Nanoparticles via Repressing NF-κB Signaling. Jingyi Li, et al. Front Pharmacol. 2020;11:600156. PMC7747869, F1

Schematic illustration of the construction of ZSCNPs and how to suppress the effect of IκB kinase for inhibiting the activation process of NF-κB signaling pathway, and preventing osteoclast formation and particle-induced osteolysis. (A) Preparation of ZSCNPs. (B) ZSCNPs inhibits receptor activator of NF-κB ligand (RANKL)-induced osteoclastogenesis in RAW 264.7 cells. (C) Curcumin inhibits RANKL-induced NF-κB activation. (D) ZSCNPs inhibits particle-induced osteolysis under an external magnet field with different models: (a) mouse calvarial osteolysis model; (b) mouse air-porch model.

Text mining of the figure suggests these Mus musculus genes: Och, Traf6, Nfatc1, te
